Receptor: GPR148
Organism: Homo sapiens
Protein name: Probable G protein-coupled receptor 148

Ligands in cell-cell communication lists:
- (-)-Morphine: listed by MetaLinksDB; metabolite binding; score 382
- 2-Arachidonyl Glycerol ether: listed by MetaLinksDB; metabolite binding; score 205
- Acetaldehyde: listed by MetaLinksDB; metabolite binding; score 322
- Adenosine: listed by MetaLinksDB; metabolite binding; score 237
- Alfentanil: listed by MetaLinksDB; metabolite binding; score 273
- Amitriptyline: listed by MetaLinksDB; metabolite binding; score 286
- Amoxapine: listed by MetaLinksDB; metabolite binding; score 214
- Amphetamine: listed by MetaLinksDB; metabolite binding; score 275
- Anandamide: listed by MetaLinksDB; metabolite binding; score 211
- Carvedilol: listed by MetaLinksDB; metabolite binding; score 274
- Chlorpromazine: listed by MetaLinksDB; metabolite binding; score 267
- Ciprofloxacin: listed by MetaLinksDB; metabolite binding; score 282
- Clenbuterol: listed by MetaLinksDB; metabolite binding; score 276
- Cyclohexylamine: listed by MetaLinksDB; metabolite binding; score 307
- D-Mannose: listed by MetaLinksDB; metabolite binding; score 322
- Desipramine: listed by MetaLinksDB; metabolite binding; score 280
- Dopamine: listed by MetaLinksDB; metabolite binding; score 274
- Glycine: listed by MetaLinksDB; metabolite binding; score 283
- Histamine: listed by MetaLinksDB; metabolite binding; score 374; metabolite activation
- Norepinephrine: listed by MetaLinksDB; metabolite binding; score 249
- Nortriptyline: listed by MetaLinksDB; metabolite binding; score 286
- Oxymetazoline: listed by MetaLinksDB; metabolite binding; score 270
- PA(16:0/16:0): listed by MetaLinksDB; metabolite binding; score 322
- PE(16:0/16:0): listed by MetaLinksDB; metabolite binding; score 322
- Palmitic acid: listed by MetaLinksDB; metabolite binding; score 467; metabolite activation
- Polyoxyethylene 40 monostearate: listed by MetaLinksDB; metabolite binding; score 287
- Prazosin: listed by MetaLinksDB; metabolite binding; score 366
- Prostaglandin E1: listed by MetaLinksDB; metabolite binding; score 271
- Prostaglandin E2: listed by MetaLinksDB; metabolite binding; score 309
- Retinal: listed by MetaLinksDB; metabolite binding; score 322
- Serotonin: listed by MetaLinksDB; metabolite binding; score 310
- Tamsulosin: listed by MetaLinksDB; metabolite binding; score 325
- Thioproperazine: listed by MetaLinksDB; metabolite binding; score 275
- Thymidine: listed by MetaLinksDB; metabolite binding; score 205
- Trazodone: listed by MetaLinksDB; metabolite binding; score 209
- Trehalose: listed by MetaLinksDB; metabolite binding; score 322
- Valsartan: listed by MetaLinksDB; metabolite binding; score 417; metabolite activation
- beta-Ionone: listed by MetaLinksDB; metabolite binding; score 322